sintGEM: Biosynthesis of secondary metabolites (part 4 of 4)
Organism: Sungouiella intermedia
587 reactions and 231 genes.

reaction | equation | compartment | EC | gene rule | PMID
r_2487: PS decarboxylase (1-18:1, 2-18:1), vacuolar membrane | H+ + phosphatidyl-L-serine (1-18:1, 2-18:1) -> CO2 + phosphatidylethanolamine (1-18:1, 2-18:1) | vacuolar membrane | 4.1.1.65 | YGR170W [Seq_2029] | 22345606
r_3104: PC phospholipase D (1-16:0, 2-16:1), cell envelope | phosphatidylcholine (1-16:0, 2-16:1) + H2O -> choline + H+ + phosphatidate (1-16:0, 2-16:1) | cell envelope | 3.1.4.4 | YKR031C [Seq_727] | 22345606
r_3105: PC phospholipase D (1-16:1, 2-16:1), cell envelope | H2O + phosphatidylcholine (1-16:1, 2-16:1) -> choline + H+ + phosphatidate (1-16:1, 2-16:1) | cell envelope | 3.1.4.4 | YKR031C [Seq_727] | 22345606
r_3106: PC phospholipase D (1-18:0, 2-16:1), cell envelope | H2O + phosphatidylcholine (1-18:0, 2-16:1) -> choline + H+ + phosphatidate (1-18:0, 2-16:1) | cell envelope | 3.1.4.4 | YKR031C [Seq_727] | 22345606
r_3107: PC phospholipase D (1-18:1, 2-16:1), cell envelope | H2O + phosphatidylcholine (1-18:1, 2-16:1) -> choline + H+ + phosphatidate (1-18:1, 2-16:1) | cell envelope | 3.1.4.4 | YKR031C [Seq_727] | 22345606
r_3108: PC phospholipase D (1-16:0, 2-18:1), cell envelope | H2O + phosphatidylcholine (1-16:0, 2-18:1) -> choline + H+ + phosphatidate (1-16:0, 2-18:1) | cell envelope | 3.1.4.4 | YKR031C [Seq_727] | 22345606
r_3109: PC phospholipase D (1-16:1, 2-18:1), cell envelope | H2O + phosphatidylcholine (1-16:1, 2-18:1) -> choline + H+ + phosphatidate (1-16:1, 2-18:1) | cell envelope | 3.1.4.4 | YKR031C [Seq_727] | 22345606
r_3110: PC phospholipase D (1-18:0, 2-18:1), cell envelope | H2O + phosphatidylcholine (1-18:0, 2-18:1) -> choline + H+ + phosphatidate (1-18:0, 2-18:1) | cell envelope | 3.1.4.4 | YKR031C [Seq_727] | 22345606
r_3111: PC phospholipase D (1-18:1, 2-18:1), cell envelope | H2O + phosphatidylcholine (1-18:1, 2-18:1) -> choline + H+ + phosphatidate (1-18:1, 2-18:1) | cell envelope | 3.1.4.4 | YKR031C [Seq_727] | 22345606
r_3224: DGPP phosphatase (1-16:0, 2-16:1), vacuolar membrane | H2O + 1,2-diacylglycerol 3-diphosphate (1-16:0, 2-16:1) -> phosphatidate (1-16:0, 2-16:1) + phosphate + H+ | vacuolar membrane | 3.1.3.4, 3.1.3.81 | YDR284C [Seq_4817] | 22345606
r_2352: PA phosphatase (1-16:0, 2-16:1), vacuolar membrane | phosphatidate (1-16:0, 2-16:1) + H2O -> phosphate + diglyceride (1-16:0, 2-16:1) | vacuolar membrane | 3.1.3.4, 3.1.3.81 | YDR284C [Seq_4817] | 22345606
r_3225: DGPP phosphatase (1-16:1, 2-16:1), vacuolar membrane | H2O + 1,2-diacylglycerol 3-diphosphate (1-16:1, 2-16:1) -> phosphate + phosphatidate (1-16:1, 2-16:1) + H+ | vacuolar membrane | 3.1.3.4, 3.1.3.81 | YDR284C [Seq_4817] | 22345606
r_2354: PA phosphatase (1-16:1, 2-16:1), vacuolar membrane | H2O + phosphatidate (1-16:1, 2-16:1) -> phosphate + diglyceride (1-16:1, 2-16:1) | vacuolar membrane | 3.1.3.4, 3.1.3.81 | YDR284C [Seq_4817] | 22345606
r_3226: DGPP phosphatase (1-18:0, 2-16:1), vacuolar membrane | H2O + 1,2-diacylglycerol 3-diphosphate (1-18:0, 2-16:1) -> phosphate + phosphatidate (1-18:0, 2-16:1) + H+ | vacuolar membrane | 3.1.3.4, 3.1.3.81 | YDR284C [Seq_4817] | 22345606
r_2356: PA phosphatase (1-18:0, 2-16:1), vacuolar membrane | H2O + phosphatidate (1-18:0, 2-16:1) -> phosphate + diglyceride (1-18:0, 2-16:1) | vacuolar membrane | 3.1.3.4, 3.1.3.81 | YDR284C [Seq_4817] | 22345606
r_3227: DGPP phosphatase (1-18:1, 2-16:1), vacuolar membrane | H2O + 1,2-diacylglycerol 3-diphosphate (1-18:1, 2-16:1) -> phosphate + phosphatidate (1-18:1, 2-16:1) + H+ | vacuolar membrane | 3.1.3.4, 3.1.3.81 | YDR284C [Seq_4817] | 22345606
r_2358: PA phosphatase (1-18:1, 2-16:1), vacuolar membrane | H2O + phosphatidate (1-18:1, 2-16:1) -> phosphate + diglyceride (1-18:1, 2-16:1) | vacuolar membrane | 3.1.3.4, 3.1.3.81 | YDR284C [Seq_4817] | 22345606
r_3228: DGPP phosphatase (1-16:0, 2-18:1), vacuolar membrane | H2O + 1,2-diacylglycerol 3-diphosphate (1-16:0, 2-18:1) -> phosphate + phosphatidate (1-16:0, 2-18:1) + H+ | vacuolar membrane | 3.1.3.4, 3.1.3.81 | YDR284C [Seq_4817] | 22345606
r_2353: PA phosphatase (1-16:0, 2-18:1), vacuolar membrane | H2O + phosphatidate (1-16:0, 2-18:1) -> phosphate + diglyceride (1-16:0, 2-18:1) | vacuolar membrane | 3.1.3.4, 3.1.3.81 | YDR284C [Seq_4817] | 22345606
r_3229: DGPP phosphatase (1-16:1, 2-18:1), vacuolar membrane | H2O + 1,2-diacylglycerol 3-diphosphate (1-16:1, 2-18:1) -> phosphate + phosphatidate (1-16:1, 2-18:1) + H+ | vacuolar membrane | 3.1.3.4, 3.1.3.81 | YDR284C [Seq_4817] | 22345606
r_2355: PA phosphatase (1-16:1, 2-18:1), vacuolar membrane | H2O + phosphatidate (1-16:1, 2-18:1) -> phosphate + diglyceride (1-16:1, 2-18:1) | vacuolar membrane | 3.1.3.4, 3.1.3.81 | YDR284C [Seq_4817] | 22345606
r_3230: DGPP phosphatase (1-18:0, 2-18:1), vacuolar membrane | H2O + 1,2-diacylglycerol 3-diphosphate (1-18:0, 2-18:1) -> phosphate + phosphatidate (1-18:0, 2-18:1) + H+ | vacuolar membrane | 3.1.3.4, 3.1.3.81 | YDR284C [Seq_4817] | 22345606
r_2357: PA phosphatase (1-18:0, 2-18:1), vacuolar membrane | H2O + phosphatidate (1-18:0, 2-18:1) -> phosphate + diglyceride (1-18:0, 2-18:1) | vacuolar membrane | 3.1.3.4, 3.1.3.81 | YDR284C [Seq_4817] | 22345606
r_3231: DGPP phosphatase (1-18:1, 2-18:1), vacuolar membrane | H2O + 1,2-diacylglycerol 3-diphosphate (1-18:1, 2-18:1) -> phosphate + phosphatidate (1-18:1, 2-18:1) + H+ | vacuolar membrane | 3.1.3.4, 3.1.3.81 | YDR284C [Seq_4817] | 22345606
r_2359: PA phosphatase (1-18:1, 2-18:1), vacuolar membrane | H2O + phosphatidate (1-18:1, 2-18:1) -> phosphate + diglyceride (1-18:1, 2-18:1) | vacuolar membrane | 3.1.3.4, 3.1.3.81 | YDR284C [Seq_4817] | 22345606
r_3244: lysoPA phosphatase (16:0), vacuolar membrane | H2O + 1-acyl-sn-glycerol 3-phosphate (16:0) -> phosphate + 1-monoglyceride (16:0) | vacuolar membrane | 3.1.3.4, 3.1.3.81 | YDR284C [Seq_4817] | 22345606
r_3245: lysoPA phosphatase (16:1), vacuolar membrane | H2O + 1-acyl-sn-glycerol 3-phosphate (16:1) -> phosphate + 1-monoglyceride (16:1) | vacuolar membrane | 3.1.3.4, 3.1.3.81 | YDR284C [Seq_4817] | 22345606
r_3246: lysoPA phosphatase (18:0), vacuolar membrane | H2O + 1-acyl-sn-glycerol 3-phosphate (18:0) -> phosphate + 1-monoglyceride (18:0) | vacuolar membrane | 3.1.3.4, 3.1.3.81 | YDR284C [Seq_4817] | 22345606
r_3247: lysoPA phosphatase (18:1), vacuolar membrane | H2O + 1-acyl-sn-glycerol 3-phosphate (18:1) -> phosphate + 1-monoglyceride (18:1) | vacuolar membrane | 3.1.3.4, 3.1.3.81 | YDR284C [Seq_4817] | 22345606
r_3264: TAG lipase (1-16:0, 2-16:1, 3-16:0), lipid particle | triglyceride (1-16:0, 2-16:1, 3-16:0) + H2O -> H+ + palmitate + diglyceride (1-16:0, 2-16:1) | lipid particle | 3.1.1.-, 3.1.1.3 | YBR204C [Seq_3546] or YKR089C [Seq_2377] or YMR313C [Seq_1975] or YCR068W [Seq_2844] | 22345606
r_3265: TAG lipase (1-16:0, 2-16:1, 3-16:1), lipid particle | triglyceride (1-16:0, 2-16:1, 3-16:1) + H2O -> H+ + palmitoleate + diglyceride (1-16:0, 2-16:1) | lipid particle | 3.1.1.-, 3.1.1.3 | YBR204C [Seq_3546] or YKR089C [Seq_2377] or YMR313C [Seq_1975] | 22345606
r_3266: TAG lipase (1-16:0, 2-16:1, 3-18:0), lipid particle | triglyceride (1-16:0, 2-16:1, 3-18:0) + H2O -> H+ + stearate + diglyceride (1-16:0, 2-16:1) | lipid particle | 3.1.1.-, 3.1.1.3 | YBR204C [Seq_3546] or YKR089C [Seq_2377] or YMR313C [Seq_1975] | 22345606
r_3267: TAG lipase (1-16:0, 2-16:1, 3-18:1), lipid particle | triglyceride (1-16:0, 2-16:1, 3-18:1) + H2O -> H+ + oleate + diglyceride (1-16:0, 2-16:1) | lipid particle | 3.1.1.-, 3.1.1.3 | YBR204C [Seq_3546] or YKR089C [Seq_2377] or YMR313C [Seq_1975] | 22345606
r_3268: TAG lipase (1-16:1, 2-16:1, 3-16:0), lipid particle | triglyceride (1-16:1, 2-16:1, 3-16:0) + H2O -> H+ + palmitate + diglyceride (1-16:1, 2-16:1) | lipid particle | 3.1.1.-, 3.1.1.3 | YBR204C [Seq_3546] or YKR089C [Seq_2377] or YMR313C [Seq_1975] | 22345606
r_3269: TAG lipase (1-16:1, 2-16:1, 3-16:1), lipid particle | triglyceride (1-16:1, 2-16:1, 3-16:1) + H2O -> H+ + palmitoleate + diglyceride (1-16:1, 2-16:1) | lipid particle | 3.1.1.-, 3.1.1.3 | YBR204C [Seq_3546] or YKR089C [Seq_2377] or YMR313C [Seq_1975] | 22345606
r_3270: TAG lipase (1-16:1, 2-16:1, 3-18:0), lipid particle | triglyceride (1-16:1, 2-16:1, 3-18:0) + H2O -> H+ + stearate + diglyceride (1-16:1, 2-16:1) | lipid particle | 3.1.1.-, 3.1.1.3 | YBR204C [Seq_3546] or YKR089C [Seq_2377] or YMR313C [Seq_1975] | 22345606
r_3271: TAG lipase (1-16:1, 2-16:1, 3-18:1), lipid particle | triglyceride (1-16:1, 2-16:1, 3-18:1) + H2O -> H+ + oleate + diglyceride (1-16:1, 2-16:1) | lipid particle | 3.1.1.-, 3.1.1.3 | YBR204C [Seq_3546] or YKR089C [Seq_2377] or YMR313C [Seq_1975] | 22345606
r_3272: TAG lipase (1-18:0, 2-16:1, 3-16:0), lipid particle | triglyceride (1-18:0, 2-16:1, 3-16:0) + H2O -> H+ + palmitate + diglyceride (1-18:0, 2-16:1) | lipid particle | 3.1.1.-, 3.1.1.3 | YBR204C [Seq_3546] or YKR089C [Seq_2377] or YMR313C [Seq_1975] | 22345606
r_3273: TAG lipase (1-18:0, 2-16:1, 3-16:1), lipid particle | triglyceride (1-18:0, 2-16:1, 3-16:1) + H2O -> H+ + palmitoleate + diglyceride (1-18:0, 2-16:1) | lipid particle | 3.1.1.-, 3.1.1.3 | YBR204C [Seq_3546] or YKR089C [Seq_2377] or YMR313C [Seq_1975] | 22345606
r_3274: TAG lipase (1-18:0, 2-16:1, 3-18:0), lipid particle | triglyceride (1-18:0, 2-16:1, 3-18:0) + H2O -> H+ + stearate + diglyceride (1-18:0, 2-16:1) | lipid particle | 3.1.1.-, 3.1.1.3 | YBR204C [Seq_3546] or YKR089C [Seq_2377] or YMR313C [Seq_1975] | 22345606
r_3275: TAG lipase (1-18:0, 2-16:1, 3-18:1), lipid particle | triglyceride (1-18:0, 2-16:1, 3-18:1) + H2O -> H+ + oleate + diglyceride (1-18:0, 2-16:1) | lipid particle | 3.1.1.-, 3.1.1.3 | YBR204C [Seq_3546] or YKR089C [Seq_2377] or YMR313C [Seq_1975] | 22345606
r_3276: TAG lipase (1-18:1, 2-16:1, 3-16:0), lipid particle | triglyceride (1-18:1, 2-16:1, 3-16:0) + H2O -> H+ + palmitate + diglyceride (1-18:1, 2-16:1) | lipid particle | 3.1.1.-, 3.1.1.3 | YBR204C [Seq_3546] or YKR089C [Seq_2377] or YMR313C [Seq_1975] | 22345606
r_3277: TAG lipase (1-18:1, 2-16:1, 3-16:1), lipid particle | triglyceride (1-18:1, 2-16:1, 3-16:1) + H2O -> H+ + palmitoleate + diglyceride (1-18:1, 2-16:1) | lipid particle | 3.1.1.-, 3.1.1.3 | YBR204C [Seq_3546] or YKR089C [Seq_2377] or YMR313C [Seq_1975] | 22345606
r_3278: TAG lipase (1-18:1, 2-16:1, 3-18:0), lipid particle | triglyceride (1-18:1, 2-16:1, 3-18:0) + H2O -> H+ + stearate + diglyceride (1-18:1, 2-16:1) | lipid particle | 3.1.1.-, 3.1.1.3 | YBR204C [Seq_3546] or YKR089C [Seq_2377] or YMR313C [Seq_1975] | 22345606
r_3279: TAG lipase (1-18:1, 2-16:1, 3-18:1), lipid particle | triglyceride (1-18:1, 2-16:1, 3-18:1) + H2O -> H+ + oleate + diglyceride (1-18:1, 2-16:1) | lipid particle | 3.1.1.-, 3.1.1.3 | YBR204C [Seq_3546] or YKR089C [Seq_2377] or YMR313C [Seq_1975] | 22345606
r_3280: TAG lipase (1-16:0, 2-18:1, 3-16:0), lipid particle | triglyceride (1-16:0, 2-18:1, 3-16:0) + H2O -> H+ + palmitate + diglyceride (1-16:0, 2-18:1) | lipid particle | 3.1.1.-, 3.1.1.3 | YBR204C [Seq_3546] or YKR089C [Seq_2377] or YMR313C [Seq_1975] | 22345606
r_3281: TAG lipase (1-16:0, 2-18:1, 3-16:1), lipid particle | triglyceride (1-16:0, 2-18:1, 3-16:1) + H2O -> H+ + palmitoleate + diglyceride (1-16:0, 2-18:1) | lipid particle | 3.1.1.-, 3.1.1.3 | YBR204C [Seq_3546] or YKR089C [Seq_2377] or YMR313C [Seq_1975] | 22345606
r_3282: TAG lipase (1-16:0, 2-18:1, 3-18:0), lipid particle | triglyceride (1-16:0, 2-18:1, 3-18:0) + H2O -> H+ + stearate + diglyceride (1-16:0, 2-18:1) | lipid particle | 3.1.1.-, 3.1.1.3 | YBR204C [Seq_3546] or YKR089C [Seq_2377] or YMR313C [Seq_1975] | 22345606
r_3283: TAG lipase (1-16:0, 2-18:1, 3-18:1), lipid particle | triglyceride (1-16:0, 2-18:1, 3-18:1) + H2O -> H+ + oleate + diglyceride (1-16:0, 2-18:1) | lipid particle | 3.1.1.-, 3.1.1.3 | YBR204C [Seq_3546] or YKR089C [Seq_2377] or YMR313C [Seq_1975] | 22345606
r_3284: TAG lipase (1-16:1, 2-18:1, 3-16:0), lipid particle | triglyceride (1-16:1, 2-18:1, 3-16:0) + H2O -> H+ + palmitate + diglyceride (1-16:1, 2-18:1) | lipid particle | 3.1.1.-, 3.1.1.3 | YBR204C [Seq_3546] or YKR089C [Seq_2377] or YMR313C [Seq_1975] | 22345606
r_3285: TAG lipase (1-16:1, 2-18:1, 3-16:1), lipid particle | triglyceride (1-16:1, 2-18:1, 3-16:1) + H2O -> H+ + palmitoleate + diglyceride (1-16:1, 2-18:1) | lipid particle | 3.1.1.-, 3.1.1.3 | YBR204C [Seq_3546] or YKR089C [Seq_2377] or YMR313C [Seq_1975] | 22345606
r_3286: TAG lipase (1-16:1, 2-18:1, 3-18:0), lipid particle | triglyceride (1-16:1, 2-18:1, 3-18:0) + H2O -> H+ + stearate + diglyceride (1-16:1, 2-18:1) | lipid particle | 3.1.1.-, 3.1.1.3 | YBR204C [Seq_3546] or YKR089C [Seq_2377] or YMR313C [Seq_1975] | 22345606
r_3287: TAG lipase (1-16:1, 2-18:1, 3-18:1), lipid particle | triglyceride (1-16:1, 2-18:1, 3-18:1) + H2O -> H+ + oleate + diglyceride (1-16:1, 2-18:1) | lipid particle | 3.1.1.-, 3.1.1.3 | YBR204C [Seq_3546] or YKR089C [Seq_2377] or YMR313C [Seq_1975] | 22345606
r_3288: TAG lipase (1-18:0, 2-18:1, 3-16:0), lipid particle | triglyceride (1-18:0, 2-18:1, 3-16:0) + H2O -> H+ + palmitate + diglyceride (1-18:0, 2-18:1) | lipid particle | 3.1.1.-, 3.1.1.3 | YBR204C [Seq_3546] or YKR089C [Seq_2377] or YMR313C [Seq_1975] | 22345606
r_3289: TAG lipase (1-18:0, 2-18:1, 3-16:1), lipid particle | triglyceride (1-18:0, 2-18:1, 3-16:1) + H2O -> H+ + palmitoleate + diglyceride (1-18:0, 2-18:1) | lipid particle | 3.1.1.-, 3.1.1.3 | YBR204C [Seq_3546] or YKR089C [Seq_2377] or YMR313C [Seq_1975] | 22345606
r_3290: TAG lipase (1-18:0, 2-18:1, 3-18:0), lipid particle | triglyceride (1-18:0, 2-18:1, 3-18:0) + H2O -> H+ + stearate + diglyceride (1-18:0, 2-18:1) | lipid particle | 3.1.1.-, 3.1.1.3 | YBR204C [Seq_3546] or YKR089C [Seq_2377] or YMR313C [Seq_1975] | 22345606
r_3291: TAG lipase (1-18:0, 2-18:1, 3-18:1), lipid particle | triglyceride (1-18:0, 2-18:1, 3-18:1) + H2O -> H+ + oleate + diglyceride (1-18:0, 2-18:1) | lipid particle | 3.1.1.-, 3.1.1.3 | YBR204C [Seq_3546] or YKR089C [Seq_2377] or YMR313C [Seq_1975] | 22345606
r_3292: TAG lipase (1-18:1, 2-18:1, 3-16:0), lipid particle | triglyceride (1-18:1, 2-18:1, 3-16:0) + H2O -> H+ + palmitate + diglyceride (1-18:1, 2-18:1) | lipid particle | 3.1.1.-, 3.1.1.3 | YBR204C [Seq_3546] or YKR089C [Seq_2377] or YMR313C [Seq_1975] | 22345606
r_3293: TAG lipase (1-18:1, 2-18:1, 3-16:1), lipid particle | triglyceride (1-18:1, 2-18:1, 3-16:1) + H2O -> H+ + palmitoleate + diglyceride (1-18:1, 2-18:1) | lipid particle | 3.1.1.-, 3.1.1.3 | YBR204C [Seq_3546] or YKR089C [Seq_2377] or YMR313C [Seq_1975] | 22345606
r_3294: TAG lipase (1-18:1, 2-18:1, 3-18:0), lipid particle | triglyceride (1-18:1, 2-18:1, 3-18:0) + H2O -> H+ + stearate + diglyceride (1-18:1, 2-18:1) | lipid particle | 3.1.1.-, 3.1.1.3 | YBR204C [Seq_3546] or YKR089C [Seq_2377] or YMR313C [Seq_1975] | 22345606
r_3295: TAG lipase (1-18:1, 2-18:1, 3-18:1), lipid particle | triglyceride (1-18:1, 2-18:1, 3-18:1) + H2O -> H+ + oleate + diglyceride (1-18:1, 2-18:1) | lipid particle | 3.1.1.-, 3.1.1.3 | YBR204C [Seq_3546] or YKR089C [Seq_2377] or YMR313C [Seq_1975] | 22345606
r_3316: PC phospholipase A2 (1-16:0, 2-16:1), lipid particle | H2O + phosphatidylcholine (1-16:0, 2-16:1) -> H+ + palmitoleate + 1-acylglycerophosphocholine (16:0) | lipid particle | 3.1.1.3 | YKR089C [Seq_2377] | 22345606
r_3317: PC phospholipase A2 (1-16:1, 2-16:1), lipid particle | H2O + phosphatidylcholine (1-16:1, 2-16:1) -> H+ + palmitoleate + 1-acylglycerophosphocholine (16:1) | lipid particle | 3.1.1.3 | YKR089C [Seq_2377] | 22345606
r_3318: PC phospholipase A2 (1-18:0, 2-16:1), lipid particle | H2O + phosphatidylcholine (1-18:0, 2-16:1) -> H+ + palmitoleate + 1-acylglycerophosphocholine (18:0) | lipid particle | 3.1.1.3 | YKR089C [Seq_2377] | 22345606
r_3319: PC phospholipase A2 (1-18:1, 2-16:1), lipid particle | H2O + phosphatidylcholine (1-18:1, 2-16:1) -> H+ + palmitoleate + 1-acylglycerophosphocholine (18:1) | lipid particle | 3.1.1.3 | YKR089C [Seq_2377] | 22345606
r_3320: PC phospholipase A2 (1-16:0, 2-18:1), lipid particle | H2O + phosphatidylcholine (1-16:0, 2-18:1) -> H+ + oleate + 1-acylglycerophosphocholine (16:0) | lipid particle | 3.1.1.3 | YKR089C [Seq_2377] | 22345606
r_3321: PC phospholipase A2 (1-16:1, 2-18:1), lipid particle | H2O + phosphatidylcholine (1-16:1, 2-18:1) -> H+ + oleate + 1-acylglycerophosphocholine (16:1) | lipid particle | 3.1.1.3 | YKR089C [Seq_2377] | 22345606
r_3322: PC phospholipase A2 (1-18:0, 2-18:1), lipid particle | H2O + phosphatidylcholine (1-18:0, 2-18:1) -> H+ + oleate + 1-acylglycerophosphocholine (18:0) | lipid particle | 3.1.1.3 | YKR089C [Seq_2377] | 22345606
r_3323: PC phospholipase A2 (1-18:1, 2-18:1), lipid particle | H2O + phosphatidylcholine (1-18:1, 2-18:1) -> H+ + oleate + 1-acylglycerophosphocholine (18:1) | lipid particle | 3.1.1.3 | YKR089C [Seq_2377] | 22345606
r_3324: PE phospholipase A2 (1-16:0, 2-16:1), lipid particle | H2O + phosphatidylethanolamine (1-16:0, 2-16:1) -> H+ + palmitoleate + 1-acylglycerophosphoethanolamine (16:0) | lipid particle | 3.1.1.3 | YKR089C [Seq_2377] | 22345606
r_3325: PE phospholipase A2 (1-16:1, 2-16:1), lipid particle | H2O + phosphatidylethanolamine (1-16:1, 2-16:1) -> H+ + palmitoleate + 1-acylglycerophosphoethanolamine (16:1) | lipid particle | 3.1.1.3 | YKR089C [Seq_2377] | 22345606
r_3326: PE phospholipase A2 (1-18:0, 2-16:1), lipid particle | H2O + phosphatidylethanolamine (1-18:0, 2-16:1) -> H+ + palmitoleate + 1-acylglycerophosphoethanolamine (18:0) | lipid particle | 3.1.1.3 | YKR089C [Seq_2377] | 22345606
r_3327: PE phospholipase A2 (1-18:1, 2-16:1), lipid particle | H2O + phosphatidylethanolamine (1-18:1, 2-16:1) -> H+ + palmitoleate + 1-acylglycerophosphoethanolamine (18:1) | lipid particle | 3.1.1.3 | YKR089C [Seq_2377] | 22345606
r_3328: PE phospholipase A2 (1-16:0, 2-18:1), lipid particle | H2O + phosphatidylethanolamine (1-16:0, 2-18:1) -> H+ + oleate + 1-acylglycerophosphoethanolamine (16:0) | lipid particle | 3.1.1.3 | YKR089C [Seq_2377] | 22345606
r_3329: PE phospholipase A2 (1-16:1, 2-18:1), lipid particle | H2O + phosphatidylethanolamine (1-16:1, 2-18:1) -> H+ + oleate + 1-acylglycerophosphoethanolamine (16:1) | lipid particle | 3.1.1.3 | YKR089C [Seq_2377] | 22345606
r_3330: PE phospholipase A2 (1-18:0, 2-18:1), lipid particle | H2O + phosphatidylethanolamine (1-18:0, 2-18:1) -> H+ + oleate + 1-acylglycerophosphoethanolamine (18:0) | lipid particle | 3.1.1.3 | YKR089C [Seq_2377] | 22345606
r_3331: PE phospholipase A2 (1-18:1, 2-18:1), lipid particle | H2O + phosphatidylethanolamine (1-18:1, 2-18:1) -> H+ + oleate + 1-acylglycerophosphoethanolamine (18:1) | lipid particle | 3.1.1.3 | YKR089C [Seq_2377] | 22345606
r_0211: asparagine synthase (glutamine-hydrolysing) | ATP + H2O + L-aspartate + L-glutamine -> AMP + diphosphate + H+ + L-asparagine + L-glutamate | cytoplasm | 6.3.5.4 | YPR145W [Seq_5174] | 9881155
r_0679: L-asparaginase | H2O + L-asparagine -> ammonium + L-aspartate | cytoplasm | 3.5.1.1 | YDR321W [Seq_2889] | 8026756
r_0215: aspartate kinase | ATP + L-aspartate -> 4-phospho-L-aspartate + ADP | cytoplasm | 2.7.2.4 | YER052C [Seq_3051] | 9315655
r_0219: aspartate-semialdehyde dehydrogenase | 4-phospho-L-aspartate + H+ + NADPH -> L-aspartate 4-semialdehyde + NADP(+) + phosphate | cytoplasm | 1.2.1.11 | YDR158W [Seq_3667] | 2570346
r_0546: homoserine dehydrogenase (NADH) | H+ + L-aspartate 4-semialdehyde + NADH -> L-homoserine + NAD | cytoplasm | 1.1.1.3 | YJR139C [Seq_3087] | 8500624, 11341914
r_0548: homoserine kinase | ATP + L-homoserine -> ADP + H+ + O-phospho-L-homoserine | cytoplasm | 2.7.1.39 | YHR025W [Seq_2975] | 8973190
r_1041: threonine synthase | H2O + O-phospho-L-homoserine -> L-threonine + phosphate | cytoplasm | 4.2.3.1 | YCR053W [Seq_2531] | 8082795
r_0692: L-threonine deaminase | L-threonine -> 2-oxobutanoate + ammonium | cytoplasm | 4.3.1.17, 4.3.1.19 | YCL064C [Seq_4516] or YCL064C [Seq_5112] | 1628804
r_1040: threonine aldolase | L-threonine -> acetaldehyde + L-glycine | cytoplasm | 4.1.2.48 | YEL046C [Seq_288] or YEL046C [Seq_4744] | 9151955
r_0547: homoserine dehydrogenase (NADP) | H+ + L-aspartate 4-semialdehyde + NADPH -> L-homoserine + NADP(+) | cytoplasm | 1.1.1.3 | YJR139C [Seq_3087] | 8500624
r_0490: glycerol-3-phosphate dehydrogenase (fad) | FAD + glycerol 3-phosphate -> dihydroxyacetone phosphate + FADH2 | mitochondrion | 1.1.5.3 | YIL155C [Seq_1347] | -
r_0492: glycerol-3-phosphate dehydrogenase (NAD) | dihydroxyacetone phosphate + H+ + NADH -> glycerol 3-phosphate + NAD | mitochondrion | 1.1.1.8 | YOL059W [Seq_3266] or YOL059W [Seq_80] | -
r_2344: PA phosphatase (1-16:0, 2-16:1), ER membrane | H2O + phosphatidate (1-16:0, 2-16:1) -> phosphate + diglyceride (1-16:0, 2-16:1) | endoplasmic reticulum membrane | 3.1.3.4 | YMR165C [Seq_291] | 22345606
r_2512: DAG kinase (1-16:0, 2-16:1), ER membrane | diglyceride (1-16:0, 2-16:1) + CTP -> H+ + phosphatidate (1-16:0, 2-16:1) + CDP | endoplasmic reticulum membrane | 2.7.1.174 | YOR311C [Seq_4617] | 22345606
r_2432: CDP-diacylglycerol synthase (1-16:0, 2-16:1), ER membrane | H+ + phosphatidate (1-16:0, 2-16:1) + CTP <-> diphosphate + CDP-diacylglycerol (1-16:0, 2-16:1) | endoplasmic reticulum membrane | 2.7.7.41 | YBR029C [Seq_2170] | 22345606
r_2446: PS synthase (1-16:0, 2-16:1), ER membrane | CDP-diacylglycerol (1-16:0, 2-16:1) + L-serine -> H+ + CMP + phosphatidyl-L-serine (1-16:0, 2-16:1) | endoplasmic reticulum membrane | 2.7.8.8 | YER026C [Seq_3269] | 22345606
r_2520: ethanolaminephosphotransferase (1-16:0, 2-16:1), ER membrane | diglyceride (1-16:0, 2-16:1) + CDP-ethanolamine -> H+ + CMP + phosphatidylethanolamine (1-16:0, 2-16:1) | endoplasmic reticulum membrane | 2.7.8.1, 2.7.8.2 | YNL130C [Seq_936] | 22345606
r_2488: PE methyltransferase (1-16:0, 2-16:1), ER membrane | phosphatidylethanolamine (1-16:0, 2-16:1) + S-adenosyl-L-methionine -> H+ + S-adenosyl-L-homocysteine + phosphatidyl-N-methylethanolamine (1-16:0, 2-16:1) | endoplasmic reticulum membrane | 2.1.1.17, 2.1.1.71 | YGR157W [Seq_1775] or YJR073C [Seq_2713] | 22345606
r_2496: phosphatidyl-N-methylethanolamine methyltransferase (1-16:0, 2-16:1), ER membrane | S-adenosyl-L-methionine + phosphatidyl-N-methylethanolamine (1-16:0, 2-16:1) -> H+ + S-adenosyl-L-homocysteine + phosphatidyl-N,N-dimethylethanolamine (1-16:0, 2-16:1) | endoplasmic reticulum membrane | 2.1.1.17, 2.1.1.71 | YJR073C [Seq_2713] | 22345606
r_2504: phosphatidyl-N,N-dimethylethanolamine methyltransferase (1-16:0, 2-16:1), ER membrane | S-adenosyl-L-methionine + phosphatidyl-N,N-dimethylethanolamine (1-16:0, 2-16:1) -> H+ + S-adenosyl-L-homocysteine + phosphatidylcholine (1-16:0, 2-16:1) | endoplasmic reticulum membrane | 2.1.1.17, 2.1.1.71 | YJR073C [Seq_2713] | 22345606
r_2528: cholinephosphotransferase (1-16:0, 2-16:1), ER membrane | diglyceride (1-16:0, 2-16:1) + CDP-choline -> H+ + CMP + phosphatidylcholine (1-16:0, 2-16:1) | endoplasmic reticulum membrane | 2.7.8.1, 2.7.8.2 | YNL130C [Seq_936] | 22345606
r_2346: PA phosphatase (1-16:1, 2-16:1), ER membrane | H2O + phosphatidate (1-16:1, 2-16:1) -> phosphate + diglyceride (1-16:1, 2-16:1) | endoplasmic reticulum membrane | 3.1.3.4 | YMR165C [Seq_291] | 22345606
r_2513: DAG kinase (1-16:1, 2-16:1), ER membrane | diglyceride (1-16:1, 2-16:1) + CTP -> H+ + phosphatidate (1-16:1, 2-16:1) + CDP | endoplasmic reticulum membrane | 2.7.1.174 | YOR311C [Seq_4617] | 22345606
r_2433: CDP-diacylglycerol synthase (1-16:1, 2-16:1), ER membrane | H+ + phosphatidate (1-16:1, 2-16:1) + CTP <-> diphosphate + CDP-diacylglycerol (1-16:1, 2-16:1) | endoplasmic reticulum membrane | 2.7.7.41 | YBR029C [Seq_2170] | 22345606
r_2447: PS synthase (1-16:1, 2-16:1), ER membrane | CDP-diacylglycerol (1-16:1, 2-16:1) + L-serine -> H+ + CMP + phosphatidyl-L-serine (1-16:1, 2-16:1) | endoplasmic reticulum membrane | 2.7.8.8 | YER026C [Seq_3269] | 22345606
r_2521: ethanolaminephosphotransferase (1-16:1, 2-16:1), ER membrane | diglyceride (1-16:1, 2-16:1) + CDP-ethanolamine -> H+ + CMP + phosphatidylethanolamine (1-16:1, 2-16:1) | endoplasmic reticulum membrane | 2.7.8.1, 2.7.8.2 | YNL130C [Seq_936] | 22345606
r_2489: PE methyltransferase (1-16:1, 2-16:1), ER membrane | S-adenosyl-L-methionine + phosphatidylethanolamine (1-16:1, 2-16:1) -> H+ + S-adenosyl-L-homocysteine + phosphatidyl-N-methylethanolamine (1-16:1, 2-16:1) | endoplasmic reticulum membrane | 2.1.1.17, 2.1.1.71 | YGR157W [Seq_1775] or YJR073C [Seq_2713] | 22345606
r_2497: phosphatidyl-N-methylethanolamine methyltransferase (1-16:1, 2-16:1), ER membrane | S-adenosyl-L-methionine + phosphatidyl-N-methylethanolamine (1-16:1, 2-16:1) -> H+ + S-adenosyl-L-homocysteine + phosphatidyl-N,N-dimethylethanolamine (1-16:1, 2-16:1) | endoplasmic reticulum membrane | 2.1.1.17, 2.1.1.71 | YJR073C [Seq_2713] | 22345606
r_2505: phosphatidyl-N,N-dimethylethanolamine methyltransferase (1-16:1, 2-16:1), ER membrane | S-adenosyl-L-methionine + phosphatidyl-N,N-dimethylethanolamine (1-16:1, 2-16:1) -> H+ + S-adenosyl-L-homocysteine + phosphatidylcholine (1-16:1, 2-16:1) | endoplasmic reticulum membrane | 2.1.1.17, 2.1.1.71 | YJR073C [Seq_2713] | 22345606
r_2529: cholinephosphotransferase (1-16:1, 2-16:1), ER membrane | diglyceride (1-16:1, 2-16:1) + CDP-choline -> H+ + CMP + phosphatidylcholine (1-16:1, 2-16:1) | endoplasmic reticulum membrane | 2.7.8.1, 2.7.8.2 | YNL130C [Seq_936] | 22345606
r_2348: PA phosphatase (1-18:0, 2-16:1), ER membrane | H2O + phosphatidate (1-18:0, 2-16:1) -> phosphate + diglyceride (1-18:0, 2-16:1) | endoplasmic reticulum membrane | 3.1.3.4 | YMR165C [Seq_291] | 22345606
r_2514: DAG kinase (1-18:0, 2-16:1), ER membrane | diglyceride (1-18:0, 2-16:1) + CTP -> H+ + phosphatidate (1-18:0, 2-16:1) + CDP | endoplasmic reticulum membrane | 2.7.1.174 | YOR311C [Seq_4617] | 22345606
r_2434: CDP-diacylglycerol synthase (1-18:0, 2-16:1), ER membrane | H+ + phosphatidate (1-18:0, 2-16:1) + CTP <-> diphosphate + CDP-diacylglycerol (1-18:0, 2-16:1) | endoplasmic reticulum membrane | 2.7.7.41 | YBR029C [Seq_2170] | 22345606
r_2448: PS synthase (1-18:0, 2-16:1), ER membrane | CDP-diacylglycerol (1-18:0, 2-16:1) + L-serine -> H+ + CMP + phosphatidyl-L-serine (1-18:0, 2-16:1) | endoplasmic reticulum membrane | 2.7.8.8 | YER026C [Seq_3269] | 22345606
r_2522: ethanolaminephosphotransferase (1-18:0, 2-16:1), ER membrane | diglyceride (1-18:0, 2-16:1) + CDP-ethanolamine -> H+ + CMP + phosphatidylethanolamine (1-18:0, 2-16:1) | endoplasmic reticulum membrane | 2.7.8.1, 2.7.8.2 | YNL130C [Seq_936] | 22345606
r_2490: PE methyltransferase (1-18:0, 2-16:1), ER membrane | S-adenosyl-L-methionine + phosphatidylethanolamine (1-18:0, 2-16:1) -> H+ + S-adenosyl-L-homocysteine + phosphatidyl-N-methylethanolamine (1-18:0, 2-16:1) | endoplasmic reticulum membrane | 2.1.1.17, 2.1.1.71 | YGR157W [Seq_1775] or YJR073C [Seq_2713] | 22345606
r_2498: phosphatidyl-N-methylethanolamine methyltransferase (1-18:0, 2-16:1), ER membrane | S-adenosyl-L-methionine + phosphatidyl-N-methylethanolamine (1-18:0, 2-16:1) -> H+ + S-adenosyl-L-homocysteine + phosphatidyl-N,N-dimethylethanolamine (1-18:0, 2-16:1) | endoplasmic reticulum membrane | 2.1.1.17, 2.1.1.71 | YJR073C [Seq_2713] | 22345606
r_2506: phosphatidyl-N,N-dimethylethanolamine methyltransferase (1-18:0, 2-16:1), ER membrane | S-adenosyl-L-methionine + phosphatidyl-N,N-dimethylethanolamine (1-18:0, 2-16:1) -> H+ + S-adenosyl-L-homocysteine + phosphatidylcholine (1-18:0, 2-16:1) | endoplasmic reticulum membrane | 2.1.1.17, 2.1.1.71 | YJR073C [Seq_2713] | 22345606
r_2530: cholinephosphotransferase (1-18:0, 2-16:1), ER membrane | diglyceride (1-18:0, 2-16:1) + CDP-choline -> H+ + CMP + phosphatidylcholine (1-18:0, 2-16:1) | endoplasmic reticulum membrane | 2.7.8.1, 2.7.8.2 | YNL130C [Seq_936] | 22345606
r_2350: PA phosphatase (1-18:1, 2-16:1), ER membrane | H2O + phosphatidate (1-18:1, 2-16:1) -> phosphate + diglyceride (1-18:1, 2-16:1) | endoplasmic reticulum membrane | 3.1.3.4 | YMR165C [Seq_291] | 22345606
r_2515: DAG kinase (1-18:1, 2-16:1), ER membrane | diglyceride (1-18:1, 2-16:1) + CTP -> H+ + phosphatidate (1-18:1, 2-16:1) + CDP | endoplasmic reticulum membrane | 2.7.1.174 | YOR311C [Seq_4617] | 22345606
r_2435: CDP-diacylglycerol synthase (1-18:1, 2-16:1), ER membrane | H+ + phosphatidate (1-18:1, 2-16:1) + CTP <-> diphosphate + CDP-diacylglycerol (1-18:1, 2-16:1) | endoplasmic reticulum membrane | 2.7.7.41 | YBR029C [Seq_2170] | 22345606
r_2449: PS synthase (1-18:1, 2-16:1), ER membrane | CDP-diacylglycerol (1-18:1, 2-16:1) + L-serine -> H+ + CMP + phosphatidyl-L-serine (1-18:1, 2-16:1) | endoplasmic reticulum membrane | 2.7.8.8 | YER026C [Seq_3269] | 22345606
r_2523: ethanolaminephosphotransferase (1-18:1, 2-16:1), ER membrane | diglyceride (1-18:1, 2-16:1) + CDP-ethanolamine -> H+ + CMP + phosphatidylethanolamine (1-18:1, 2-16:1) | endoplasmic reticulum membrane | 2.7.8.1, 2.7.8.2 | YNL130C [Seq_936] | 22345606
r_2491: PE methyltransferase (1-18:1, 2-16:1), ER membrane | S-adenosyl-L-methionine + phosphatidylethanolamine (1-18:1, 2-16:1) -> H+ + S-adenosyl-L-homocysteine + phosphatidyl-N-methylethanolamine (1-18:1, 2-16:1) | endoplasmic reticulum membrane | 2.1.1.17, 2.1.1.71 | YGR157W [Seq_1775] or YJR073C [Seq_2713] | 22345606
r_2499: phosphatidyl-N-methylethanolamine methyltransferase (1-18:1, 2-16:1), ER membrane | S-adenosyl-L-methionine + phosphatidyl-N-methylethanolamine (1-18:1, 2-16:1) -> H+ + S-adenosyl-L-homocysteine + phosphatidyl-N,N-dimethylethanolamine (1-18:1, 2-16:1) | endoplasmic reticulum membrane | 2.1.1.17, 2.1.1.71 | YJR073C [Seq_2713] | 22345606
r_2507: phosphatidyl-N,N-dimethylethanolamine methyltransferase (1-18:1, 2-16:1), ER membrane | S-adenosyl-L-methionine + phosphatidyl-N,N-dimethylethanolamine (1-18:1, 2-16:1) -> H+ + S-adenosyl-L-homocysteine + phosphatidylcholine (1-18:1, 2-16:1) | endoplasmic reticulum membrane | 2.1.1.17, 2.1.1.71 | YJR073C [Seq_2713] | 22345606
r_2531: cholinephosphotransferase (1-18:1, 2-16:1), ER membrane | diglyceride (1-18:1, 2-16:1) + CDP-choline -> H+ + CMP + phosphatidylcholine (1-18:1, 2-16:1) | endoplasmic reticulum membrane | 2.7.8.1, 2.7.8.2 | YNL130C [Seq_936] | 22345606